Possible Homo sapiens genes, matched automatically to the figure's text: GSS, GGCT, LIMD1, PSME1, GCLC, RRM1, SOD1, AMT, NF1, GGT1, MYC, SIRT1, VHL, EP300, PSMB9, PSMA5, PSMD14, PSMB10, PSMB6, PSMB8, PSMA8, HIF3A, PRIM1, RRM2, CDC45, FOXO3, PSMD10, PSMD13, PSMD9, PSMA1, PSMA7, CHEK1, CDK1, NCAPG2, FOS, NOTCH1, MCM3, KNTC1, NFKB1, PSMB3, POLE, MCM6, FOXO1, MAPK3, JUN, CAT, SHH, BARD1, SOD2, PRDX1, RBPJ, NOTCH4, CENPP, GPX4, GLI2, AURKB, HSPA1A, HSPA9, PLK1, MCM7, MCM2, MCM4, RANGAP1, TAOK1, HSPA2, HSPB1, EZH2, ATF3, HSPA5, PPP2R5B, DPM1, ATF6, KIF11, BUB1, SMC2, HSPA8, RPN2, DPAGT1, B4GALT2, XBP1, NCAPD2, NCAPG, AFF4, STT3B, STXBP1, RPN1, STT3A, NSF, COG4, COG8, COG1, COG2, COG5, MGAT1, MAN2A1, MAN1A2, NAPA, NAPB, NAPG, MAN2A2, GOSR1, GOLIM4, ARFGAP1, PREB, DCTN1, SEC31A, TUBB4A, B9D1, DYNC1I2, DYNC1H1, DYNC1LI2, KDELR3, SPTBN1, STX6, CC2D2A, TUBA1A, NPHP1, GOSR2, TCTN3, OPTN, NPHP4, PCM1
Possible Mus musculus genes, matched automatically to the figure's text: Gss, Ggct, Limd1, Psme1, Gclc, Rrm1, Sod1, Amt, Nf1, Ggt1, Myc, Sirt1, Vhl, Ep300, Psmb9, Psma5, Psmd14, Psmb10, Psmb6, Psmb8, Psma8, Hif3a, Prim1, Rrm2, Cdc45, Foxo3, Psmd10, Psmd13, Psmd9, Psma1, Psma7, Chek1, Cdk1, Ncapg2, Fos, Notch1, Mcm3, Kntc1, Nfkb1, Psmb3, Pole, Mcm6, Foxo1, Mapk3, Jun, Cat, Shh, Bard1, Sod2, Prdx1, Rbpj, Notch4, Cenpp, Gpx4, Gli2, Aurkb, Hspa1a, Hspa9, Plk1, Mcm7, Mcm2, Mcm4, Rangap1, Taok1, Hspa2, Hspb1, Ezh2, Atf3, Hspa5, Ppp2r5b, Dpm1, Atf6, Kif11, Bub1, Smc2, Hspa8, Rpn2, Dpagt1, B4galt2, Xbp1, Ncapd2, Ncapg, Aff4, Stt3b, Stxbp1, Rpn1, Stt3a, Nsf, Cog4, Cog8, Cog1, Cog2, Cog5, Mgat1, Man2a1, Rab33b, Man1a2, Napa, Napb, Napg, Stx5a, Man2a2, Gosr1, Golim4, Arfgap1, Preb, Dctn1, Sec31a, Tubb4a, B9d1, Dync1i2, Dync1h1, Dync1li2, Kdelr3, Sptbn1, Stx6, Cc2d2a, Tuba1a, Nphp1, Gosr2, Tctn3, Optn, Nphp4, Pcm1

Caption: Protein-protein interaction (PPI) network for selected proteins corresponding to 140 differentially expressed genes in NAC-treated newborn pups. This mechanistic network represents the essence of regulatory crosstalk between the key genes that belong to the different functions of interest. The nodes are color coded to represent the different functional mechanisms that are involved in the process of Lung Development. They are represented as: Man1a2 N-Glycan Synthesis (green), Unfolded Protein Response (UPR, light blue), Oxidative Stress (maroon), Glutathione Metabolism (olive green), Hypoxia Response (pink), Lung Development (orange brown), and CPLANE (purple). Genes in Man1a2 N-Glycan Synthesis, that are involved in Golgi and Endoplasmic Reticulum stress, and protein processing are marked separately, and their interactions with CPLANE genes are evident. The influence of NAC (yellow) on the Oxidative Stress pathway genes is represented by a dotted line.
Paper: Mechanisms of Impaired Lung Development and Ciliation in Mannosidase-1-Alpha-2 (Man1a2) Mutants. Mylarappa Ningappa, et al. Front Physiol. 2021;12:658518. PMC8343402, F5
Pathway figure: Impaired Lung Development and Ciliation in Mannosidase-1-Alpha-2 (Man1a2) Mutants
